L-histidine degradation into L-glutamate in Salmonella paratyphi B (strain ATCC BAA-1250 / SPB7)

Class: Amino-acid degradation

Sub-pathway: N-formimidoyl-L-glutamate from L-histidine
Step 1 of 3: Histidine ammonia-lyase, gene hutH (SPAB_02728), UniProt A9MTJ1, EC 4.3.1.3
  L-histidine = trans-urocanate + NH4(+) [RHEA:21232]
  Location: Cytoplasm
  Evidence for the pathway: by sequence model
Step 2 of 3: Urocanate hydratase, gene hutU (SPAB_02729), UniProt A9MTJ2, EC 4.2.1.49
  4-imidazolone-5-propanoate = trans-urocanate + H2O [RHEA:13101]
  Cofactors: NAD(+)
  Location: Cytoplasm
  Function: Catalyzes the conversion of urocanate to 4-imidazolone-5-propionate.
  Evidence for the pathway: by sequence model
Step 3 of 3: Imidazolonepropionase, gene hutI (SPAB_02732), UniProt A9MTJ5, EC 3.5.2.7
  4-imidazolone-5-propanoate + H2O = N-formimidoyl-L-glutamate [RHEA:23660]
  Cofactors: Zn(2+), Fe(3+)
  Location: Cytoplasm
  Evidence for the pathway: by sequence model

Sub-pathway: L-glutamate from N-formimidoyl-L-glutamate (hydrolase route)
Step 1 of 1: Formimidoylglutamase, gene hutG (SPAB_02731), UniProt A9MTJ4, EC 3.5.3.8
  N-formimidoyl-L-glutamate + H2O = formamide + L-glutamate [RHEA:22492]
  Cofactors: Mn(2+)
  Evidence for the pathway: by sequence model
